Overview of the identified energy metabolism of the Manao-Pee cave soil community based on the KEGG database
Shotgun metagenomic sequencing from Manao-Pee cave, Thailand, reveals insight into the microbial community structure and its metabolic potential. Apirak Wiseschart, et al. BMC Microbiol. 2019;19:144. PMC6598295, F6

Overview of the identified energy metabolism of the Manao-Pee cave soil community based on the KEGG database. Stars indicate the presence of genes that are responsible for a particular pathway
